# LCLAT1 (Lysocardiolipin acyltransferase 1, Q6UWP7), Homo sapiens

Lipid metabolism enzyme curated in SwissLipids (SLP:000000126). Curated reactions: 23.

1. Fatty acyl-CoA + 1-acyl-sn-glycero-3-phospho-1D-myo-inositol => CoA + 1,2-diacyl-sn-glycero-3-phospho-1D-myo-inositol (RHEA:33196)
2. Fatty acyl-CoA + 1-acyl-sn-glycero-3-phospho-(1'-sn-glycerol) => 1,2-diacyl-sn-glycero-3-phospho-(1'-sn-glycerol) + CoA (RHEA:33204)
3. (9Z)-octadecenoyl-CoA + 1-hexadecanoyl-sn-glycero-3-phosphate => CoA + 1-hexadecanoyl-2-(9Z-octadecenoyl)-sn-glycero-3-phosphate (RHEA:33188)
4. 1-(9Z-octadecenoyl)-sn-glycero-3-phosphate + (9Z)-octadecenoyl-CoA => CoA + 1,2-di-(9Z-octadecenoyl)-sn-glycero-3-phosphate (RHEA:37132)
5. (9Z)-octadecenoyl-CoA + 1-(9Z,12Z-octadecadienoyl)-sn-glycero-3-phosphate => CoA + 1-(9Z,12Z-octadecadienoyl)-2-(9Z-octadecenoyl)-sn-glycero-3-phosphate (RHEA:37136)
6. (9Z)-octadecenoyl-CoA + 1-(9Z,12Z,15Z-octadecatrienoyl)-sn-glycero-3-phosphate => 1-(9Z,12Z,15Z-octadecatrienoyl)-2-(9Z-octadecenoyl)-sn-glycero-3-phosphate + CoA (RHEA:37140)
7. hexadecanoyl-CoA + 1-(9Z-octadecenoyl)-sn-glycero-3-phosphate => 1-(9Z-octadecenoyl)-2-hexadecanoyl-sn-glycero-3-phosphate + CoA (RHEA:37144)
8. octadecanoyl-CoA + 1-(9Z-octadecenoyl)-sn-glycero-3-phosphate => 1-(9Z-octadecenoyl)-2-octadecanoyl-sn-glycero-3-phosphate + CoA (RHEA:37148)
9. 1-acyl-sn-glycero-3-phospho-(1'-sn-glycerol) + (9Z)-octadecenoyl-CoA => CoA + 1-acyl-2-oleoyl-sn-glycero-3-phosphatidylglycerol (RHEA:37620)
10. (9Z)-octadecenoyl-CoA + 1-acyl-sn-glycero-3-phospho-1D-myo-inositol => CoA + 1-acyl-2-(9Z)-octadecenoyl-sn-glycero-3-phospho-1D-myo-inositol (RHEA:37624)
11. 1-hexadecanoyl-sn-glycero-3-phospho-1D-myo-inositol + dodecanoyl-CoA => 1-hexadecanoyl-2-dodecanoyl-sn-glycero-3-phospho-1D-myo-inositol + CoA (RHEA:37640)
12. hexadecanoyl-CoA + 1-hexadecanoyl-sn-glycero-3-phospho-1D-myo-inositol => 1,2-dihexadecanoyl-sn-glycero-3-phospho-1D-myo-inositol + CoA (RHEA:35872)
13. octadecanoyl-CoA + 1-hexadecanoyl-sn-glycero-3-phospho-1D-myo-inositol => CoA + 1-hexadecanoyl-2-octadecanoyl-sn-glycero-3-phospho-1D-myo-inositol (RHEA:35876)
14. 1-hexadecanoyl-sn-glycero-3-phospho-1D-myo-inositol + (9Z)-octadecenoyl-CoA => 1-hexadecanoyl-2-(9Z-octadecenoyl)-sn-glycero-3-phospho-1D-myo-inositol + CoA (RHEA:35880)
15. 1-hexadecanoyl-sn-glycero-3-phospho-1D-myo-inositol + (9Z,12Z)-octadecadienoyl-CoA => 1-hexadecanoyl-2-(9Z,12Z-octadecadienoyl)-sn-glycero-3-phospho-1D-myo-inositol + CoA (RHEA:35884)
16. 1-hexadecanoyl-sn-glycero-3-phospho-1D-myo-inositol + (5Z,8Z,11Z,14Z)-eicosatetraenoyl-CoA => 1-hexadecanoyl-2-(5Z,8Z,11Z,14Z-eicosatetraenoyl)-sn-glycero-3-phospho-1D-myo-inositol + CoA (RHEA:35868)
17. hexadecanoyl-CoA + 1-hexadecanoyl-sn-glycero-3-phospho-(1'-sn-glycerol) => CoA + 1,2-dihexadecanoyl-sn-glycero-3-phospho-(1'-sn-glycerol) (RHEA:35852)
18. octadecanoyl-CoA + 1-hexadecanoyl-sn-glycero-3-phospho-(1'-sn-glycerol) => 1-hexadecanoyl-2-octadecanoyl-sn-glycero-3-phospho-(1'-sn-glycerol) + CoA (RHEA:35888)
19. (9Z)-octadecenoyl-CoA + 1-hexadecanoyl-sn-glycero-3-phospho-(1'-sn-glycerol) => 1-hexadecanoyl-2-(9Z-octadecenoyl)-sn-glycero-3-phospho-(1'-sn-glycerol) + CoA (RHEA:35892)
20. 1-hexadecanoyl-sn-glycero-3-phospho-(1'-sn-glycerol) + (9Z,12Z)-octadecadienoyl-CoA => 1-hexadecanoyl-2-(9Z,12Z-octadecadienoyl)-sn-glycero-3-phospho-(1'-sn-glycerol) + CoA (RHEA:35896)
21. (9Z)-octadecenoyl-CoA + 1-tetradecanoyl-sn-glycero-3-phospho-(1'-sn-glycerol) => 1-tetradecanoyl-2-(9Z-octadecenoyl)-sn-glycero-3-phospho-(1'-sn-glycerol) + CoA (RHEA:37644)
22. 1-octadecanoyl-sn-glycero-3-phospho-(1'-sn-glycerol) + (9Z)-octadecenoyl-CoA => CoA + 1-octadecanoyl-2-(9Z-octadecenoyl)-sn-glycero-3-phospho-(1'-sn-glycerol) (RHEA:37648)
23. (9Z)-octadecenoyl-CoA + 1-(9Z-octadecenoyl)-sn-glycero-3-phospho-(1'-sn-glycerol) => 1,2-di-(9Z-octadecenoyl)-sn-glycero-3-phospho-(1'-sn-glycerol) + CoA (RHEA:37652)